# LexA regulon

Organism: Gardnerella vaginalis 409-05
Source: RegPrecise 3
Regulator type: Transcription factor
Regulation mode: repressor
Size: 9 genes in 6 operons
Method: comparative genomics reconstruction; positions are relative to the first gene's start codon

Regulated operons:
Operon dinP2
  Site: TCGAACGTTTGTTCTA at -107 (score 5.6)
  dinP2 (HMPREF0424_0243): DNA polymerase IV (EC 2.7.7.7)
Operon lexA
  Sites: CTGAACATTTGTTCTA at -130 (score 4.8); TCGAACAGATGTATTA at -114 (score 4.9); TGACACATTTGTTCGA at -94 (score 4.6); TCGAACAGATGTTTGA at -62 (score 5.7)
  lexA (HMPREF0424_0572): SOS-response repressor and protease LexA (EC 3.4.21.88)
Operon recA-recX
  Site: TCGAACAAATGTTCGC at -179 (score 5.7)
  recA (HMPREF0424_1021): Recombinase A
  recX (HMPREF0424_1020): Regulatory protein RecX
Operon uvrA-uvrC
  Site: TCGAACACTTGTTCTA at -92 (score 5.6)
  uvrA (HMPREF0424_0816): Excinuclease ABC subunit A
  uvrC (HMPREF0424_0815): Excinuclease ABC subunit C
Operon ruvA-ruvB
  Site: TAGAACAGATGTTCTA at -79 (score 5.6)
  ruvA (HMPREF0424_0837): Holliday junction DNA helicase RuvA
  ruvB (HMPREF0424_0836): Holliday junction DNA helicase RuvB
Operon rarA
  Site: TCGAACGTTTGTTCTA at -38 (score 5.6)
  rarA (HMPREF0424_0826): Recombination factor protein RarA

Biological process: SOS response
Effector: DNA damage
Regulator family: LexA
Regulator locus tag: HMPREF0424_0572
Regulog: LexA - Bifidobacteriaceae
